Norepinephrine transporter (gene NET, UniProt Q71UR5, HMDBP10773)

Organism: Homo sapiens

Associated metabolites:
Norepinephrine

References:
PMID 10037744